Multiomic analysis of dark tea extract on glycolipid metabolic disorders in db/db mice
Multiomic analysis of dark tea extract on glycolipid metabolic disorders in db/db mice. Caiqiong Wang, et al. Front Nutr. 2022;9:1006517. PMC9514424, F7

Significantly enriched signaling pathway by DTE. (A) Effect of DTE on Arachidonic acid metabolism pathway; (B) Effect of DTE on Glutathione metabolism pathway; (C) Effect of DTE on PPAR signaling pathway.

Candidate Homo sapiens genes, from OCR of the figure and alias matching: PGP, PC, LTB, TRA, LTA, AGA, IL15, CYP4F8, ARC
Candidate Mus musculus genes, from OCR of the figure and alias matching: Pgp, pc, Ltb, di, ur, Lta, Aga, Il15, Arc, Pat, wal, Om, Ty
